# fructo-disaccharide degradation locus of Blautia hydrogenotrophica DSM 10507 (PUL0754)

Experimentally studied polysaccharide utilization locus (dbCAN-PUL).
Substrate: fructo-disaccharide
Direction: degradation
Organism: Blautia hydrogenotrophica DSM 10507
Genome: NZ_GG657685.1, 174321-185015
Loci: RUMHYD_RS09740-RUMHYD_RS09780 (RUMHYD_02194-RUMHYD_02203)
Evidence: in vitro assimilation
PMID: 39500763
CAZyme families: GH32,GH91

Genes in order:

RUMHYD_RS09740, 1-984 (+): transcription factor, LacI,DBD-SUPERFAMILY + 0036955
RUMHYD_RS09745, 1835-2832 (+): signal transduction protein, SBP_bac_1
RUMHYD_RS09750, 2921-3805 (+): transporter, TC 3.A.1.1.37
RUMHYD_RS09755, 3830-4660 (+): transporter, TC 3.A.1.1.25
RUMHYD_RS09760, 4679-6154 (+): CAZyme, GH32
RUMHYD_RS09765, 6185-7153 (+): signal transduction protein, PfkB
RUMHYD_RS09770, 7184-8539 (+): CAZyme, GH91
RUMHYD_RS09775, 8676-9410 (-): cyclase family protein
RUMHYD_RS09780, 9460-10695 (-): signal transduction protein, Aminotran_1_2